MNXR108298: galactosylglycerol galactohydrolase

Reaction: 3-beta-D-galactosyl-sn-glycerol + H2O = aldehydo-D-galactose + glycerol
Mass and charge balanced.
Compounds:
- 3-beta-D-galactosyl-sn-glycerol (MNXM1105770; chebi:15754), C9H18O8, charge 0, SMILES OC[C@@H](O)CO[C@@H]1O[C@H](CO)[C@H](O)[C@H](O)[C@H]1O
- H2O (WATER; mnx:WATER), H2O, charge 0, SMILES [H]O[H]
- aldehydo-D-galactose (MNXM162496; chebi:17118), C6H12O6, charge 0, SMILES O=C[C@H](O)[C@@H](O)[C@@H](O)[C@H](O)CO
- glycerol (MNXM89612; chebi:17754), C3H8O3, charge 0, SMILES OCC(O)CO
EC numbers: 3.2.1.-

The same reaction in each source database:
- KEGG R03616 (galactosylglycerol galactohydrolase): 3-beta-D-Galactosyl-sn-glycerol + H2O <=> Galactose + Glycerol
- ModelSEED rxn02581 (Galactosylglycerol galactohydrolase; R03616): H2O + Galactosylglycerol = Glycerol + Galactose
